Pathway figure: Chemotactic signalling in neutrophils
Paper: Leukocytes navigate by compass: roles of PI3Kγ and its lipid products. Paula Rickert, et al. Trends Cell Biol. ;10(11):466. PMC2819116, F2
Automatic matches of the figure's words to Homo sapiens gene names (unchecked): PLCB1, PLCB2, PLCB3, PLCB4, PLA2G1B, PLA2G2A, PLA2G6, PLA2G3, PLA2G5, PLA2G7, PLA2G10, PLA2G12A, PLA2G12B, PLA2G2C, PLA2G2D, PLA2G2E, PLA2G2F, PLA2G4A, PLA2G4C, PLA2G4D, PRRT2, PRKCA, PRKCB, PRKCD, PRKCE, PRKCG, PRKCH, PRKCI, PRKCQ, PRKCZ, PRKD3, MAPK1, MAPK3, MAPK11, MAPK12, MAPK13, MAPK14, MAPK8, MAPK9, MAPK10, CRK, AIMP2, GRAP2, AHSA1, POLDIP2, CDC42, AKT1, RAC1, RAC2, RAC3, RHOG, ARHGEF2, SLC2A4RG, ACTA1, ACTA2, ACTB, ACTC1, ACTG1, ACTG2

Caption: Overview of chemotactic signalling in neutrophils. (a) Several signalling pathways could regulate neutrophil motility. Chemoattractants, such as f-Met-Leu-Phe (fMLP), trigger signalling by activating their specific G-protein-coupled receptors (GPCRs) and Gi proteins at the surface of neutrophils, leading to release of the Gβγ subunit, which in turn activates directly or indirectly numerous signalling pathways in neutrophils, several of which have been suggested to regulate neutrophil motility (dotted arrows). (b) Putative signalling pathway regulating chemoattractant-induced activation of Rho GTPases in neutrophils. The Gβγ subunit, freed from the activated heterotrimeric G protein, activates phosphoinositide 3-kinase gamma (PI3Kγ) and cytosolic tyrosine kinases. The combined actions of tyrosine kinases and the PI3Kγ lipid products, phosphatidylinositol (3,4,5)-trisphosphate [PtdIns(3,4,5)P3] and/or phosphatidylinositol (3,4)-bisphosphate [PtdIns(3,4)P2], increase the activity of a specific GDP–GTP exchange factor (GEF; e.g. Vav) for the Rho GTPases. The activated GEF in turn activates the Rho GTPases Rac and Cdc42 that ultimately transmit signals to the actin-polymerization machinery. Abbreviations: cPKC, classical protein kinase C; MAPK, mitogen-activated protein kinase; PLA2, phospholipase A2; PLCβ, phospholipase C β.
